Left side:
- 4,4-dimethyl-5alpha-cholest-8-en-3beta-ol [4,4-dimethyl-5α-cholest-8-en-3β-ol]: CHEBI:87044; formula C29H50O, charge 0; SMILES CC(C)CCC[C@@H](C)[C@H]1CC[C@H]2C3=C(CC[C@]12C)[C@@]1(C)CC[C@H](O)C(C)(C)[C@@H]1CC3
- 6 x Fe(II)-[cytochrome b5]: GENERIC:10438; reactive part Fe(2+) (CHEBI:29033)
- 3 x O2 [dioxygen]: CHEBI:15379; formula O2, charge 0; SMILES O=O
- 5 x H(+) [hydron]: CHEBI:15378; formula H, charge 1; SMILES [H+]
Right side:
- 4alpha-carboxy-4beta-methyl-5alpha-cholest-8-en-3beta-ol [3β-hydroxy-4β-methyl-5α-cholest-8-ene-4α-carboxylate]: CHEBI:87047; formula C29H47O3, charge -1; SMILES CC(C)CCC[C@@H](C)[C@H]1CC[C@H]2C3=C(CC[C@]12C)[C@@]1(C)CC[C@H](O)[C@@](C)(C(=O)[O-])[C@@H]1CC3
- 6 x Fe(III)-[cytochrome b5]: GENERIC:10439; reactive part Fe(3+) (CHEBI:29034)
- 4 x H2O [water]: CHEBI:15377; formula H2O, charge 0; SMILES O
Reaction SMILES (left to right): [H][C@@]12CC[C@]([H])([C@H](C)CCCC(C)C)[C@@]1(C)CCC1=C2CC[C@@]2([H])C(C)(C)[C@@H](O)CC[C@]12C.[Fe+2].[Fe+2].[Fe+2].[Fe+2].[Fe+2].[Fe+2].O=O.O=O.O=O.[H+].[H+].[H+].[H+].[H+]>>[H][C@@]12CC/C3=C(/CC[C@@]4(C)[C@@]3([H])CC[C@]4([H])[C@H](C)CCCC(C)C)[C@@]1(C)CC[C@H](O)[C@@]2(C)C(=O)[O-].[Fe+3].[Fe+3].[Fe+3].[Fe+3].[Fe+3].[Fe+3].[H]O[H].[H]O[H].[H]O[H].[H]O[H]
Status: approved, chemically balanced.

Enzymes curated in Swiss-Prot (6 proteins, 6 organisms):
- Homo sapiens (Human): MSMO1, Methylsterol monooxygenase 1 (Q15800; physiological direction left-to-right; experimental; PMID:21285510, PMID:28673550)
- Macaca fascicularis (Crab-eating macaque) (Cynomolgus monkey): MSMO1, Methylsterol monooxygenase 1 (Q4R4Q4; physiological direction left-to-right; by similarity)
- Mus musculus (Mouse): Msmo1, Methylsterol monooxygenase 1 (Q9CRA4; physiological direction left-to-right; by similarity)
- Pongo abelii (Sumatran orangutan) (Pongo pygmaeus abelii): MSMO1, Methylsterol monooxygenase 1 (Q5R574; physiological direction left-to-right; by similarity)
- Rattus norvegicus (Rat): Msmo1, Methylsterol monooxygenase 1 (O35532; physiological direction left-to-right; by similarity)
- Sus scrofa (Pig): MSMO1, Methylsterol monooxygenase 1 (Q6UGB2; physiological direction left-to-right; by similarity)

Literature: PMID:26114596

These participants make up RHEA:62776: 4,4-dimethyl-5alpha-cholest-8-en-3beta-ol + 6 Fe(II)-[cytochrome b5] + 3 O2 + 5 H(+) = 4alpha-carboxy-4beta-methyl-5alpha-cholest-8-en-3beta-ol + 6 Fe(III)-[cytochrome b5] + 4 H2O
Comment: Multi-step reaction: RHEA:46816 + RHEA:46820 + RHEA:46824
